A drug

Properties:
Formula: C6480H9992N1716O2042S46
Exact mass: 145991.7936
Mol weight: 146082.02
Type: Peptide Monoclonal antibody
Sequence: (Heavy chain) EVQLVESGGG VIQPGGSLRL SCAASGFTFD DYAMNWVRQG PGKGLEWVSA ISGDGGSTYY ADSVKGRFTI SRDNSKNSLY LQMNSLRAED TAFFYCAKDL RNTIFGVVIP DAFDIWGQGT MVTVSSASTK GPSVFPLAPC SRSTSESTAA LGCLVKDYFP EPVTVSWNSG ALTSGVHTFP AVLQSSGLYS LSSVVTVPSS SLGTKTYTCN VDHKPSNTKV DKRVESKYGP PCPPCPAPEF LGGPSVFLFP PKPKDTLMIS RTPEVTCVVV DVSQEDPEVQ FNWYVDGVEV HNAKTKPREE QFNSTYRVVS VLTVLHQDWL NGKEYKCKVS NKGLPSSIEK TISKAKGQPR EPQVYTLPPS QEEMTKNQVS LTCLVKGFYP SDIAVEWESN GQPENNYKTT PPVLDSDGSF FLYSRLTVDK SRWQEGNVFS CSVMHEALHN HYTQKSLSLS LGK (Light chain) DIQMTQSPST LSASVGDRVT ITCRASQSIR SWLAWYQQKP GKAPKLLIYK ASSLESGVPS RFSGSGSGTE FTLTISSLQP DDFATYYCQQ YNSYSYTFGQ GTKLEIKRTV AAPSVFIFPP SDEQLKSGTA SVVCLLNNFY PREAKVQWKV DNALQSGNSQ ESVTEQDSKD STYSLSSTLT LSKADYEKHK VYACEVTHQG LSSPVTKSFN RGEC (Disulfide bridge: H22-H96, H140-L214, H153-H209, H232-H'232, H235-H'235, H267-H327, H373-H431, H'22-H'96, H'140-L'214, H'153-H'209, H'267-H'327, H'373-H'431, L23-L88, L134-L194, L'23-L'88, L'134-L'194)

Efficacy:
Antihyperlipidemic, Anti-angiopietin like 3 antibody

Diseases:
Homozygous familial hypercholesterolemia

Targets:
ANGPTL3

Pathways of the targets:
Cholesterol metabolism (hsa04979)

The drug described above: Evinacumab (USAN/INN)
KEGG drug D11753
Also called: Evinacumab (genetical recombination) (JAN); Evinacumab-dgnb; Evkeeza (TN)

Classification:
Anatomical Therapeutic Chemical (ATC) classification > C CARDIOVASCULAR SYSTEM > C10 LIPID MODIFYING AGENTS > C10A LIPID MODIFYING AGENTS, PLAIN > C10AX Other lipid modifying agents > C10AX17 Evinacumab
USP drug classification > Cardiovascular Agents > Dyslipidemics, Other > Evinacumab
Therapeutic category of drugs in Japan > 2  Agents affecting individual organs > 21  Cardiovascular agents > 218  Hyperlipidemia agents > 2189  Others
Target-based classification of drugs > Signaling molecules and receptors > Cytokines > Growth factors (RTK-binding) > ANGPTL3
New drug approvals in the USA [br08319.html] > New molecular entities and new therapeutic biological products
New drug approvals in Europe [br08329.html] > European public assessment reports (EPAR) authorised medicine
New drug approvals in Japan [br08318.html] > Drugs with new active ingredients
New drug approvals in the USA, Europe and Japan [br08328.html] > Approval dates by FDA, EMA and PMDA

Comment:
Treatment of dyslipidemia
Therapeutic category: 2189
ATC code: C10AX17
Product: D11753<JP/US>

Cross-references:
CAS: 1446419-85-7
PubChem: 405226619
